Text mining of the figure suggests these Homo sapiens genes: CA1, CAT, NASP, ASNS, ATF4, CAD, NHS, ALDH18A1, PRODH

Caption: Intracellular Amino Acids Activates Proliferation Membrane Uptake of Intercellular Glutamine and leucine Activates Cell cycle Exit: a Arginine Metabolism in Mitochondria, proline, and the GCN2 dependent glutamate and aspartate synthesis activate the CAD pathway for pyrimidine synthesis in proliferative cells: Mitochondrial arginine is the target of three enzymes: the mitochondrial nitric oxide synthase (mtNOS), mitochondrial arginase (ARG2), and the arginine decarboxylase (ADC). The mtNOS produces the NO and citrulline. Citrulline is exported into the cytoplasm and activates the CAD pathway. NO inhibits the O2 consumption by complex IV and the NADH oxidation by complex-I of the respiratory chain. ARG2 produces the ornithine and urea. Urea has feedback effect on the ARG2, but ornithine activates the polyamine biosynthesis (not shown in the figure). ADC produces the CO2 and the agmatine. Agmatine has activating effect on the fatty acid β-oxidation. The GCN2 dependent asparagine synthesis supplies the aspartate for CAD pathway, while proline contribute to glutamate synthesis (FIG. b) which produces the carbamoyl phosphate for pyrimidine synthesis in CAD pathway. b Proline Contributes to Glutamate Production for CAD Pathway in Proliferative cells EMT induces the matrix degradation and the collagen hydrolysis liberates the proline. Pyrroline-5-carboxylate synthase (P5CS) is a bifunctional enzyme which produces an intermediate delta(1)-pyrroline-5-carboxylate and inter converts the proline to glutamate and vice versa. The enzyme ALDH1A1 and the ALDH18A1, members of the aldehyde dehydrogenase 1 family member A1 and aldehyde dehydrogenase gene family 18 member A1/2, respectively catalyse the reversible conversion of the delta(1)-pyrroline-5-carboxylate to glutamate in cytoplasm and mitochondria, respectively. The delta(1)-pyrroline-5-carboxylate reductase (P5CR) produces the intermediate the delta(1)-pyrroline-5-carboxylate from the proline. (ALDH1A1, is one of the markers of cancer stem cell (CSC), and it has been related to tumorigenesis and drug resistance in several cancers)
Paper: The Role of Pi, Glutamine and the Essential Amino Acids in Modulating the Metabolism in Diabetes and Cancer. Lakshmipathi Vadlakonda, et al. J Diabetes Metab Disord. 2020 Dec;19(2):1731-1775. PMC7843791, F9
Pathway figure: Pi, Glutamine and the Essential Amino Acids in Modulating the Metabolism in Diabetes and Cancer
